Reaction: H2O + NADP+ + 2,5-Diaminohexanoate <-> H+ + NADPH + NH3 + 2-Amino-5-oxohexanoate (SABIO-RK)